Diglucosyl-diacylglycerol biosynthesis in Staphylococcus epidermidis (strain ATCC 35984 / DSM 28319 / BCRC 17069 / CCUG 31568 / BM 3577 / RP62A)

Class: Glycolipid metabolism

Member: UTP--glucose-1-phosphate uridylyltransferase, gene gtaB (SERP2056), UniProt Q5HLD1, EC 2.7.7.9
  alpha-D-glucose 1-phosphate + UTP + H(+) = UDP-alpha-D-glucose + diphosphate [RHEA:19889]
  Function: Catalyzes the formation of UDP-glucose from glucose-1-phosphate and UTP. This is an intermediate step in the biosynthesis of diglucosyl-diacylglycerol (Glc2-DAG), i.e. a glycolipid found in the membrane, which is also used as a membrane anchor for lipoteichoic acid (LTA) (By similarity).
Member: Phosphoglucomutase, gene pgcA (SERP2055), UniProt Q5HLD2, EC 5.4.2.2
  alpha-D-glucose 1-phosphate = alpha-D-glucose 6-phosphate [RHEA:23536]
  Cofactors: Mg(2+)
Member: Processive diacylglycerol beta-glucosyltransferase, gene ugtP (SERP0606), UniProt Q5HQE7, EC 2.4.1.315
  a 1,2-diacyl-3-O-(beta-D-glucopyranosyl)-sn-glycerol + UDP-alpha-D-glucose = a 1,2-diacyl-3-O-(beta-D-Glc-(1->6)-beta-D-Glc)-sn-glycerol + UDP + H(+) [RHEA:39031]
  a 1,2-diacyl-sn-glycerol + UDP-alpha-D-glucose = a 1,2-diacyl-3-O-(beta-D-glucopyranosyl)-sn-glycerol + UDP + H(+) [RHEA:17285]
  Location: Cell membrane
  Evidence for the pathway: by sequence model
